Left side:
- a 3-O-[beta-D-galactosyl-(1->3)-N-acetyl-alpha-D-galactosaminyl]-L-threonyl-[protein]: GENERIC:13923; reactive part a 3-O-[beta-D-galactosyl-(1->3)-N-acetyl-alpha-D-galactosaminyl]-L-threonine residue (CHEBI:137950)
- CMP-N-acetyl-beta-neuraminate [CMP-N-acetyl-β-neuraminate(2−)]: CHEBI:57812; formula C20H29N4O16P, charge -2; SMILES CC(=O)N[C@H]1[C@H]([C@H](O)[C@H](O)CO)O[C@](OP(=O)([O-])OC[C@H]2O[C@@H](n3ccc(N)nc3=O)[C@H](O)[C@@H]2O)(C(=O)[O-])C[C@@H]1O
Right side:
- a 3-O-[N-acetyl-alpha-neuraminyl-(2->3)-beta-D-galactosyl-(1->3)-N-acetyl-alpha-D-galactosaminyl]-L-threonyl-[protein]: GENERIC:14417; reactive part O(3)-[N-acetyl-alpha-neuraminyl-(2->3)-beta-D-galactosyl-(1->3)-N-acetyl-alpha-D-galactosaminyl]-L-threonine residue (CHEBI:139598)
- CMP [cytidine 5'-monophosphate(2−)]: CHEBI:60377; formula C9H12N3O8P, charge -2; SMILES Nc1ccn([C@@H]2O[C@H](COP(=O)([O-])[O-])[C@@H](O)[C@H]2O)c(=O)n1
- H(+) [hydron]: CHEBI:15378; formula H, charge 1; SMILES [H+]
Reaction SMILES (left to right): *N[C@H](C(*)=O)[C@@H](C)O[C@H]1O[C@H](CO)[C@H](O)[C@H](O[C@@H]2O[C@H](CO)[C@H](O)[C@H](O)[C@H]2O)[C@H]1NC(C)=O.[H][C@@]1([C@H](O)[C@H](O)CO)O[C@](OP(=O)([O-])OC[C@H]2O[C@@H](N3C=CC(N)=NC3=O)[C@H](O)[C@@H]2O)(C(=O)[O-])C[C@H](O)[C@H]1NC(C)=O>>*N[C@H](C(*)=O)[C@@H](C)O[C@H]1O[C@H](CO)[C@H](O)[C@H](O[C@@H]2O[C@H](CO)[C@H](O)[C@H](O[C@]3(C(=O)[O-])C[C@H](O)[C@@H](NC(C)=O)[C@]([H])([C@H](O)[C@H](O)CO)O3)[C@H]2O)[C@H]1NC(C)=O.NC1=NC(=O)N([C@@H]2O[C@H](COP(=O)([O-])[O-])[C@@H](O)[C@H]2O)C=C1.[H+]
Status: approved, chemically balanced.

Enzymes curated in Swiss-Prot (4 proteins, 4 organisms):
- Homo sapiens (Human): ST3GAL1, CMP-N-acetylneuraminate-beta-galactosamide-alpha-2,3-sialyltransferase 1 (Q11201; physiological direction left-to-right; experimental; PMID:31719620)
- Mus musculus (Mouse): St3gal1, CMP-N-acetylneuraminate-beta-galactosamide-alpha-2,3-sialyltransferase 1 (P54751; physiological direction left-to-right; by similarity)
- Pan troglodytes (Chimpanzee): ST3GAL1, CMP-N-acetylneuraminate-beta-galactosamide-alpha-2,3-sialyltransferase 1 (Q6KB59; physiological direction left-to-right; by similarity)
- Sus scrofa (Pig): ST3GAL1, CMP-N-acetylneuraminate-beta-galactosamide-alpha-2,3-sialyltransferase 1 (Q02745; physiological direction left-to-right; by similarity)

Literature: PMID:19820709, PMID:438196, PMID:438198, PMID:12010048, PMID:31719620

These participants make up RHEA:56208: a 3-O-[beta-D-galactosyl-(1->3)-N-acetyl-alpha-D-galactosaminyl]-L-threonyl-[protein] + CMP-N-acetyl-beta-neuraminate = a 3-O-[N-acetyl-alpha-neuraminyl-(2->3)-beta-D-galactosyl-(1->3)-N-acetyl-alpha-D-galactosaminyl]-L-threonyl-[protein] + CMP + H(+)
Gene Ontology function: GO:0003836 beta-galactoside (CMP) alpha-2,3-sialyltransferase activity
Cross-references: MetaCyc 2.4.99.4-RXN; KEGG R05913
Specific form of: a beta-D-galactosyl-(1->3)-N-acetyl-alpha-D-galactosaminyl derivative + CMP-N-acetyl-beta-neuraminate = an N-acetyl-alpha-neuraminyl-(2->3)-beta-D-galactosyl-(1->3)-N-acetyl-alpha-D-galactosaminyl derivative + CMP + H(+) (RHEA:21616)
